Relations of Homo sapiens dTMP in Recon X, through Pathway Commons
The pairs below are inferred automatically from reactions and complexes. Any citations are for those, not for the pair itself.

dTMP is produced from (6R)-5,10-methylenetetrahydrofolate(2-) [PMID 2243092, 14967037]; dADP(3-) [PMID 8024690]; dTDP(3-) [PMID 8024690, 15652174, 16752921, 17095758, 17403938]; dUMP(2-) [PMID 2243092, 14967037]; thymidine [PMID 9342341, 12535661].
dTMP is used to produce dADP(3-) [PMID 8024690]; dTDP(3-) [PMID 8024690, 15652174, 16752921, 17095758, 17403938]; thymidine [PMID 4291247, 10899995].
dTMP reacts with dATP(4-) [PMID 8024690]; hydrogenphosphate [PMID 15652174, 16752921, 17095758].